Organism: Synechococcus sp. (strain CC9311)

Sub-pathway: N-acetyl-alpha-D-glucosamine 1-phosphate from alpha-D-glucosamine 6-phosphate (route II)
Step 2 of 2: Bifunctional protein GlmU, gene glmU (sync_1533), UniProt Q0I9Y4, EC 2.7.7.23, 2.3.1.157
  alpha-D-glucosamine 1-phosphate + acetyl-CoA = N-acetyl-alpha-D-glucosamine 1-phosphate + CoA + H(+) [RHEA:13725]
  N-acetyl-alpha-D-glucosamine 1-phosphate + UTP + H(+) = UDP-N-acetyl-alpha-D-glucosamine + diphosphate [RHEA:13509]
  Cofactors: Mg(2+)
  Location: Cytoplasm
  Function: Catalyzes the last two sequential reactions in the de novo biosynthetic pathway for UDP-N-acetylglucosamine (UDP-GlcNAc). The C-terminal domain catalyzes the transfer of acetyl group from acetyl coenzyme A to glucosamine-1-phosphate (GlcN-1-P) to produce N-acetylglucosamine-1-phosphate (GlcNAc-1-P), which is converted into UDP-GlcNAc by the transfer of uridine 5-monophosphate (from uridine 5-triphosphate), a reaction catalyzed by the N-terminal domain.
  Evidence for the pathway: by sequence model

Sub-pathway: UDP-N-acetyl-alpha-D-glucosamine from N-acetyl-alpha-D-glucosamine 1-phosphate
Step 1 of 1: Bifunctional protein GlmU, gene glmU (sync_1533), UniProt Q0I9Y4, EC 2.7.7.23, 2.3.1.157
  alpha-D-glucosamine 1-phosphate + acetyl-CoA = N-acetyl-alpha-D-glucosamine 1-phosphate + CoA + H(+) [RHEA:13725]
  N-acetyl-alpha-D-glucosamine 1-phosphate + UTP + H(+) = UDP-N-acetyl-alpha-D-glucosamine + diphosphate [RHEA:13509]
  Cofactors: Mg(2+)
  Location: Cytoplasm
  Function: Catalyzes the last two sequential reactions in the de novo biosynthetic pathway for UDP-N-acetylglucosamine (UDP-GlcNAc). The C-terminal domain catalyzes the transfer of acetyl group from acetyl coenzyme A to glucosamine-1-phosphate (GlcN-1-P) to produce N-acetylglucosamine-1-phosphate (GlcNAc-1-P), which is converted into UDP-GlcNAc by the transfer of uridine 5-monophosphate (from uridine 5-triphosphate), a reaction catalyzed by the N-terminal domain.
  Evidence for the pathway: by sequence model

Pathway: UDP-N-acetyl-alpha-D-glucosamine biosynthesis (nucleotide-sugar biosynthesis) in Synechococcus sp. (strain CC9311).
